Pathway: L-arabinose degradation via L-ribulose
Organism: Cellvibrio japonicus (strain Ueda107) (Pseudomonas fluorescens subsp. cellulosa)

Class: Carbohydrate degradation

Sub-pathway: D-xylulose 5-phosphate from L-arabinose (bacterial route)
Step 1 of 3: L-arabinose isomerase, gene araA (CJA_3015), UniProt B3PD57, EC 5.3.1.4
  beta-L-arabinopyranose = L-ribulose [RHEA:14821]
  Cofactors: Mn(2+)
  Evidence for the pathway: by sequence model
